Keratinocyte Apoptosis in Epidermal Development and Disease
Keratinocyte Apoptosis in Epidermal Development and Disease. Deepak Raj, et al. J Invest Dermatol. ;126(2):243-257. PMC2291295, Figure 2

The two primary survival pathways involve activation of a mitogen-activated protein kinase (MAPK) cascade and activation of Akt. Integrin-mediated interactions with matrix proteins, particularly laminin 5, as well as signaling through epidermal growth factor receptor (EGFR), lead to sequential phosphorylation and activation of MAPKs. The precise mechanism(s) by which activated MAPK kinases (MEKs) promote cell survival is not known (dotted arrows). Signaling by epidermal growth factor (EGF) or hepatocyte growth factor (HGF) may also stimulate a second survival pathway involving phosphatidylinositol 3-kinase (PI3K), leading to phosphorylation and activation of Akt. Activated Akt promotes survival by activating the transcriptional regulator NF-κB and counteracts apoptosis by phosphorylating and inhibiting Bad and caspase-9. Caspase-9 is also subject to inhibition by IAP proteins. Finally, signaling by nerve growth factor (NGF) stabilizes levels of the antiapoptotic proteins Bcl-2 and Bcl-xL. ERK, extracellular signal-regulated kinase.

Automatic matches of the figure's words to Homo sapiens gene names (unchecked): EGF, HGF, NGF, EGFR, BAD
